LIMK1 (LIM domain kinase 1)
Signalling relations curated in SPIKE. Organism: Homo sapiens.

Upstream: CDC42BPA activates (+) LIMK1 by phosphorylation [Sumi 2001, PMID 11340065]
Upstream: ROCK1 activates (+) LIMK1 by phosphorylation [Sumi 2001, PMID 11018042]
Downstream: LIMK1 activates (+) CFL2 by phosphorylation [Friede 1994, PMID 8079118]
Downstream: LIMK1 activates (+) CFL1 by phosphorylation [Friede 1994, PMID 8079118]
Interacts with: CFL1 (IP) [PMID 16713569, 17853892]; PAK2 (Y2H) [PMID 16837009, 17145710]; LATS1 (Y2H) [PMID 15220930, 17145710]; MAPK14 [PMID 16456544]; MAPKAPK2 [PMID 16456544]